cryptotanshinone
Danio rerio, Comparative Toxicogenomics Database, MeSH C037886

Cryptotanshinone results in increased expression of mRNA:
- casp3a (PMID 34423663)

Effects on cell and tissue processes:
- cryptotanshinone results in increased apoptotic process, in Embryo, Nonmammalian, Brain Stem (PMID 34423663)
- cryptotanshinone affects bone development, in Embryo, Nonmammalian (PMID 34423663)
- cryptotanshinone results in decreased developmental growth, in Embryo, Nonmammalian (PMID 34423663)
- cryptotanshinone affects heart development, in Embryo, Nonmammalian (PMID 34423663)
- cryptotanshinone results in decreased locomotion involved in locomotory behavior, in Embryo, Nonmammalian (PMID 34423663)
